Lipid IV(A) biosynthesis in Neisseria gonorrhoeae (strain NCCP11945)

Class: Glycolipid biosynthesis

Sub-pathway: lipid IV(A) from (3R)-3-hydroxytetradecanoyl-[acyl-carrier-protein] and UDP-N-acetyl-alpha-D-glucosamine
Step 1 of 6: Acyl-[acyl-carrier-protein]--UDP-N-acetylglucosamine O-acyltransferase, gene lpxA (NGK_2468), UniProt B4RR10, EC 2.3.1.129
  a (3R)-hydroxyacyl-[ACP] + UDP-N-acetyl-alpha-D-glucosamine = a UDP-3-O-[(3R)-3-hydroxyacyl]-N-acetyl-alpha-D-glucosamine + holo-[ACP] [RHEA:67812]
  Location: Cytoplasm
  Evidence for the pathway: by sequence model
